# AtIPCS2, inositol phosphorylceramide synthase 2 (Arabidopsis thaliana)

Lipid-related gene in the LIPID MAPS Proteome Database (LMP010822). Gene ID 818371. UniProt Q9SH93.

Synonyms: Arabidopsis Inositol phosphorylceramide synthase 2; AtIPCS2; T8P21.15; T8P21_15
Alternate names: inositol phosphorylceramide synthase 2
EC Number: 2.7.8.-
Summary: I
Disruption Phenotype: Constitutive RPW8-mediated HR-like cell death characterized by salicylic acid (SA) accumulation, enhanced transcription of RPW8 and RPW8-dependent spontaneous HR-like cell death (SHL) in leaf tissues. Reduced plant stature. Sphingolipid (e.g. ceramides and hydroxyceramides) accumulation associated with a reduced inositol-phosphorylceramide synthase (IPCS) activity. {ECO:0000269 PubMed:19001565}.
Function: Catalyzes the transfer of the phosphorylinositol group from phosphatidylinositol (PI) to phytoceramide, an essential step in sphingolipid biosynthesis. May play an important role in modulating plant programmed cell death (PCD) associated with defense (e.g. toward Golovinomyces cichoracearum) by promoting sphingolipid metabolism and thus regulating ceramide accumulation. {ECO:0000269 PubMed:19001565, ECO:0000269 PubMed:20309609}.
Induction: By powdery mildew (e.g. Golovinomyces cichoracearum and Pseudomonas syringae) inoculation. {ECO:0000269 PubMed:19001565}.
Similarity: Belongs to the sphingomyelin synthase family. {ECO:0000305}.
Subcellular Location: Golgi apparatus, trans-Golgi network membrane {ECO:0000269 PubMed:19001565}; Multi-pass membrane protein {ECO:0000269 PubMed:19001565}.
Tissue Specificity: Expressed in leaves, roots, stems, flowers and siliques. {ECO:0000269 PubMed:19001565, ECO:0000269 PubMed:20309609}.
BioCyc pathways: sphingolipid biosynthesis (plants)
GO function: inositol phosphoceramide synthase activity (IDA)
GO process: defense response (IEA); sphingolipid biosynthetic process (IDA)
GO component: integral component of membrane (IEA); trans-Golgi network (IDA)
Domains: Sphingomyelin synthase-like domain